EC 1.3.1.98: UDP-N-acetylmuramate dehydrogenase (BRENDA) (part 2 of 2)

IC50:
- 0.0052 mM for 4-[2-(benzylsulfanyl)ethyl]-1,2-bis(4-chlorophenyl)pyrazolidine-3,5-dione (pH and temperature not specified in the publication); Mycobacterium tuberculosis [Kumar 2011]
- 0.0054 mM for 1,2-bis(4-chlorophenyl)-4-[2-(4-fluorophenyl)-2-oxoethyl]pyrazolidine-3,5-dione (pH and temperature not specified in the publication); Mycobacterium tuberculosis [Kumar 2011]
- 0.0056 mM for 1,2-bis(4-chlorophenyl)-4-(4-phenylbutyl)pyrazolidine-3,5-dione (pH and temperature not specified in the publication); Mycobacterium tuberculosis [Kumar 2011]
- 0.0058 mM for 1,2-bis(4-chlorophenyl)-4,4-bis[2-(2,4-difluorophenyl)-2-oxoethyl]pyrazolidine-3,5-dione (pH and temperature not specified in the publication); Mycobacterium tuberculosis [Kumar 2011]
- 0.0072 mM for 1,2-bis(4-chlorophenyl)-4,4-bis(6-phenylhexyl)pyrazolidine-3,5-dione (pH and temperature not specified in the publication); Mycobacterium tuberculosis [Kumar 2011]
- 0.0072 mM for 4,4-bis[2-(benzyloxy)ethyl]-1,2-bis(4-chlorophenyl)pyrazolidine-3,5-dione (pH and temperature not specified in the publication); Mycobacterium tuberculosis [Kumar 2011]
- 0.0089 mM for 1,2-bis(4-chlorophenyl)-4-(6-phenylhexyl)pyrazolidine-3,5-dione (pH and temperature not specified in the publication); Mycobacterium tuberculosis [Kumar 2011]
- 0.01 mM for 1,2-bis(4-chlorophenyl)-4-(3-phenylpropyl)pyrazolidine-3,5-dione (pH and temperature not specified in the publication); Mycobacterium tuberculosis [Kumar 2011]
- 0.01 mM for 1,2-bis(4-chlorophenyl)-4-(4-oxo-4-phenylbutyl)pyrazolidine-3,5-dione (pH and temperature not specified in the publication); Mycobacterium tuberculosis [Kumar 2011]
- 0.01 mM for 1,2-bis(4-chlorophenyl)-4-(5-phenylpentyl)pyrazolidine-3,5-dione (pH and temperature not specified in the publication); Mycobacterium tuberculosis [Kumar 2011]
- 0.011 mM for 1,2-bis(4-chlorophenyl)-4-(2,4-dichlorobenzyl)pyrazolidine-3,5-dione (pH and temperature not specified in the publication); Mycobacterium tuberculosis [Kumar 2011]
- 0.011 mM for 4'-[[1,2-bis(4-chlorophenyl)-3,5-dioxopyrazolidin-4-yl]methyl]biphenyl-2-carbonitrile (pH and temperature not specified in the publication); Mycobacterium tuberculosis [Kumar 2011]
- 0.011 mM for 4-[2-(benzyloxy)ethyl]-1,2-bis(4-chlorophenyl)pyrazolidine-3,5-dione (pH and temperature not specified in the publication); Mycobacterium tuberculosis [Kumar 2011]
- 0.012 mM for 4-[3,5-bis(trifluoromethyl)benzyl]-1,2-bis(4-chlorophenyl)pyrazolidine-3,5-dione (pH and temperature not specified in the publication); Mycobacterium tuberculosis [Kumar 2011]
- 0.013 mM for 1,2-bis(4-chlorophenyl)-4-(3-oxo-3-phenylpropyl)pyrazolidine-3,5-dione (pH and temperature not specified in the publication); Mycobacterium tuberculosis [Kumar 2011]
- 0.018 mM for 1,2-bis(4-chlorophenyl)-4-[3-(trifluoromethyl)benzyl]pyrazolidine-3,5-dione (pH and temperature not specified in the publication); Mycobacterium tuberculosis [Kumar 2011]
- 0.02 mM for 4-[2-(benzyloxy)ethyl]-1,2-bis(4-chlorophenyl)-4-methylpyrazolidine-3,5-dione (pH and temperature not specified in the publication); Mycobacterium tuberculosis [Kumar 2011]
- 0.035 mM for 1,2-bis(4-chlorophenyl)-4-(2-phenylethyl)pyrazolidine-3,5-dione (pH and temperature not specified in the publication); Mycobacterium tuberculosis [Kumar 2011]
- 0.042 mM for 1,2-bis(4-chlorophenyl)-4-heptylpyrazolidine-3,5-dione (pH and temperature not specified in the publication); Mycobacterium tuberculosis [Kumar 2011]
- 0.049 mM for 1,2-bis(4-chlorophenyl)-4-[2-(2,4-difluorophenyl)-2-oxoethyl]-4-methylpyrazolidine-3,5-dione (pH and temperature not specified in the publication); Mycobacterium tuberculosis [Kumar 2011]
- 0.05 mM for (4S)-1,2-bis(4-chlorophenyl)-5-[2-(2,4-difluorophenyl)-2-oxoethoxy]-4-methylpyrazolidin-3-one (pH and temperature not specified in the publication); Mycobacterium tuberculosis [Kumar 2011]
- 0.05 mM for 1,2-bis(4-chlorophenyl)-4-(2-ethylbutyl)pyrazolidine-3,5-dione (pH and temperature not specified in the publication); Mycobacterium tuberculosis [Kumar 2011]
- 0.05 mM for 1,2-bis(4-chlorophenyl)-4-(2-phenylethyl)pyrazolidine-3,5-dione (pH and temperature not specified in the publication); Mycobacterium tuberculosis [Kumar 2011]
- 0.05 mM for 1,2-bis(4-chlorophenyl)-4-(3-methoxybenzyl)pyrazolidine-3,5-dione (pH and temperature not specified in the publication); Mycobacterium tuberculosis [Kumar 2011]
- 0.05 mM for 1,2-bis(4-chlorophenyl)-4-[2-(diethylamino)ethyl]pyrazolidine-3,5-dione (pH and temperature not specified in the publication); Mycobacterium tuberculosis [Kumar 2011]
- 0.05 mM for 4-(2-chlorobenzyl)-1,2-bis(4-chlorophenyl)pyrazolidine-3,5-dione (pH and temperature not specified in the publication); Mycobacterium tuberculosis [Kumar 2011]
- 0.05 mM for 4-[2-[benzyl(ethyl)amino]ethyl]-1,2-bis(4-chlorophenyl)pyrazolidine-3,5-dione (pH and temperature not specified in the publication); Mycobacterium tuberculosis [Kumar 2011]
- 0.05 mM for 4-benzyl-1,2-bis(4-chlorophenyl)pyrazolidine-3,5-dione (pH and temperature not specified in the publication); Mycobacterium tuberculosis [Kumar 2011]

KM:
- kinetics of recombinant wild-type and mutant enzymes; Staphylococcus aureus [Nishida 2006]
- 0.001 mM for UDP-N-acetylenolpyruvylglucosamine (10 mM Mg2+, 50 mM Tris-HCl, at pH 8.0, temperature not specified in the publication); Escherichia coli [Shapiro 2012]
- 0.0016 mM for NADPH (in 10 mM PIPES-NaOH (pH 7.0), 3 mM KCl, 2 mM dithiothreitol, 1 mM MgCl, temperature not specified in the publication); Escherichia coli [Shapiro 2012]
- 0.0033 mM for NADPH (pH 8.0, 22°C, recombinant mutant S226A); Staphylococcus aureus [Nishida 2006]
- 0.0039 mM for UDP-N-acetylenolpyruvylglucosamine (10 mM Mg2+, 50 mM Tris-HCl, at pH 8.0 temperature not specified in the publication); Escherichia coli [Shapiro 2012]
- 0.0046 mM for NADPH; Escherichia coli [Anwar 1979]
- 0.0046 mM for NADPH (10 mM Mg2+, 50 mM Tris-HCl, at pH 8.0, temperature not specified in the publication); Escherichia coli [Shapiro 2012]
- 0.0065 mM for UDP-N-acetyl-3-O-(1-carboxyvinyl)-D-glucosamine; Escherichia coli [Anwar 1979]
- 0.008 mM for NADPH (pH 8.0, 22°C, recombinant mutant N71A); Staphylococcus aureus [Nishida 2006]
- 0.0095 mM for NADPH (pH 8.0, 22°C, recombinant mutant Y175F); Staphylococcus aureus [Nishida 2006]
- 0.0125 mM for UDP-N-acetyl-3-O-(1-carboxyvinyl)-D-glucosamine; Escherichia coli [Benson 1993]
- 0.014 mM for NADPH (pH 8.0, 22°C, recombinant mutant E296A); Staphylococcus aureus [Nishida 2006]
- 0.0199 mM for NADPH; Escherichia coli [Benson 1993]
- 0.02 mM for UDP-N-acetyl-3-O-(1-carboxyvinyl)-D-glucosamine (in the presence of 50 mM K+); Escherichia coli [Dhalla 1995]
- 0.022 mM for NADPH (in the presence of 50 mM K+); Escherichia coli [Dhalla 1995]
- 0.023 mM for NADPH (pH 8.0, 22°C, recombinant mutant R176A); Staphylococcus aureus [Nishida 2006]
- 0.024 mM for NADPH (pH 8.0, 22°C, recombinant mutant H259A); Staphylococcus aureus [Nishida 2006]
- 0.036 mM for NADPH (pH 8.0, 22°C, recombinant mutant R213A); Staphylococcus aureus [Nishida 2006]
- 0.038 mM for NADPH (pH 8.0, 22°C, recombinant wild-type enzyme); Staphylococcus aureus [Nishida 2006]
- 0.04 mM for UDP-N-acetyl-3-O-(1-carboxyvinyl)-D-glucosamine; Enterobacter cloacae [Taku 1970]
- 0.0425 mM for NADPH (pH and temperature not specified in the publication); Mycobacterium tuberculosis [Gautam 2010]
- 0.049 mM for NADPH; Enterobacter cloacae [Taku 1970]
- 0.079 mM for NADPH; Streptococcus pneumoniae [Sylvester 2001]
- 0.089 mM for UDP-N-acetyl-3-O-(1-carboxyvinyl)-D-glucosamine; Streptococcus pneumoniae [Sylvester 2001]

Specific activity:
- 0.015 µmol/min/mg; Enterobacter cloacae [Taku 1970]
- 1.84 µmol/min/mg; Enterobacter cloacae [Taku 1973]
- 3.32 µmol/min/mg; Escherichia coli [Anwar 1979]
- 31.4 µmol/min/mg; Escherichia coli [Benson 1993]

Function:
- evolution (Verrucomicrobium spinosum possesses a fusion open reading frame annotated by the locus tag (VspiD_010100018130). The ORF, which is predicted to encode the enzymes UDP-N-acetylenolpyruvoylglucosamine reductase (MurB) and UDP-N-acetylmuramate:L-alanine ligase (MurC) is cloned. In vivo analyses using functional complementation shows that the fusion gene is able to complement Escherichia coli murB and murC temperature sensitive mutants. The purified recombinant fusion enzyme (MurB/CVs) is endowed with UDP-N-acetylmuramate:L-alanine ligase activity. All attempts to demonstrate an in vitro UDP-N-acetylenolpyruvoylglucosamine reductase (MurB) activity are unsuccessful. Phylogenetic analysis reveals that this fusion enzyme can only be identified in specific lineages within the Verrucomicrobia phylum); Verrucomicrobium spinosum [Naqvi 2016]
- malfunction (cells depleted of either murC or murB expression fail to differentiate heterocysts under normally inducing conditions and display decreased filament integrity); Anabaena sp. [Videau 2016]
- metabolism (MurB is involved in cytoplasmic steps of peptidoglycan biosynthesis the peptidoglycan biosynthesis pathway, overview); Verrucomicrobium spinosum [Naqvi 2016]
- physiological function (the multicellular bacterium Anabaena, which differentiates a periodic pattern of specialized heterocyst cells, requires peptidoglycan synthesis by the murine ligase genes murC (alr5065) and murB (alr5066) for maintenance of patterned gene expression, filament integrity, and overall development. Recombinant expression of gene murB in an MurB enzyme-deficient Escherchia coli mutant can functionally complement the mutant strain. Gene murB depletion does not affect the pattern of patS expression); Anabaena sp. [Videau 2016]

Localisation:
- cytoplasm; Escherichia coli, Mycobacterium tuberculosis, Verrucomicrobium spinosum [Shapiro 2012, Kumar 2011, Naqvi 2016]

Variants:
- construction of a murB null mutant strain UHM350, introduction of PpetE-murB (pPJAV329) into the murB mutant in the presence of copper is sufficient for complete segregation of the murB insertion and created a viable strain UHM350, which displays a growth defect and spontaneously lyses if not passaged every 2 weeks once a sufficient density is reached during plate-based culture containing copper. The pattern of functional heterocysts and average filament lengths is altered and impaired compared to the wild-type; Anabaena sp. [Videau 2016]
- E275K (strong decrease in enzyme activity, thinner cell walls than wild type strain); Staphylococcus aureus [Matsuo 2003]
- E296A (site-directed mutagenesis, highly reduced activity compared to the wild-type enzyme, no complementation of murB-deficient, temperature-sensitive Staphylcoccus aureus mutant strain TS2901); Staphylococcus aureus [Nishida 2006]
- G251D (strong decrease in enzyme activity, thinner cell walls than wild type strain); Staphylococcus aureus [Matsuo 2003]
- G67A (site-directed mutagenesis, functional complementation of murB-deficient, temperature-sensitive Staphylcoccus aureus mutant strain TS2901); Staphylococcus aureus [Nishida 2006]
- G69A (site-directed mutagenesis, functional complementation of murB-deficient, temperature-sensitive Staphylcoccus aureus mutant strain TS2901); Staphylococcus aureus [Nishida 2006]
- G78D (strong decrease in enzyme activity, thinner cell walls than wild type strain); Staphylococcus aureus [Matsuo 2003]
- H259A (site-directed mutagenesis, highly reduced activity compared to the wild-type enzyme, no complementation of murB-deficient, temperature-sensitive Staphylcoccus aureus mutant strain TS2901); Staphylococcus aureus [Nishida 2006]
- N71A (site-directed mutagenesis, highly reduced activity compared to the wild-type enzyme, no complementation of murB-deficient, temperature-sensitive Staphylcoccus aureus mutant strain TS2901); Staphylococcus aureus [Nishida 2006]
- R176A (site-directed mutagenesis, highly reduced activity compared to the wild-type enzyme, no complementation of murB-deficient, temperature-sensitive Staphylcoccus aureus mutant strain TS2901); Staphylococcus aureus [Nishida 2006]
- R213A (site-directed mutagenesis, nearly inactive mutant, no complementation of murB-deficient, temperature-sensitive Staphylcoccus aureus mutant strain TS2901); Staphylococcus aureus [Nishida 2006]
- R230A (site-directed mutagenesis, functional complementation of murB-deficient, temperature-sensitive Staphylcoccus aureus mutant strain TS2901); Staphylococcus aureus [Nishida 2006]
- S226A (site-directed mutagenesis, highly reduced activity compared to the wild-type enzyme, no complementation of murB-deficient, temperature-sensitive Staphylcoccus aureus mutant strain TS2901); Staphylococcus aureus [Nishida 2006]
- S229A (by site-directed mutagenesis); Escherichia coli [Benson 1993]
- S243F (strong decrease in enzyme activity, thinner cell walls than wild type strain); Staphylococcus aureus [Matsuo 2003]
- S70A (site-directed mutagenesis, functional complementation of murB-deficient, temperature-sensitive Staphylcoccus aureus mutant strain TS2901); Staphylococcus aureus [Nishida 2006]
- Y175F (site-directed mutagenesis, highly reduced activity compared to the wild-type enzyme, poor functional complementation of murB-deficient, temperature-sensitive Staphylcoccus aureus mutant strain TS2901); Staphylococcus aureus [Nishida 2006]

Subunits:
- MurB is a type II enzyme lacking Tyr loop and split betaalphabetabeta fold; Thermus caldophilus [Kim 2007]
- domain mapping of the MurB/CVs fusion enzyme of Verrucomicrobium spinosum and the individual MurB and MurC enzymes from Escherichia coli; Verrucomicrobium spinosum [Naqvi 2016]
- three-dimensional structure analysis and comparison, overview; Pseudomonas aeruginosa [Chen 2013]
- x * 37800; Escherichia coli [Shapiro 2012]
- x * 87300, recombinant MurB/CVs fusion enzyme, SDS-PAGE; Verrucomicrobium spinosum [Naqvi 2016]
- heterodimer (1 * 21500 + 1 * 13500, SDS-PAGE); Escherichia coli [Anwar 1979]
- monomer (1 * 40000, SDS-PAGE); Mycobacterium tuberculosis [Gautam 2010]

Molecular weight:
- 13500 Da (1 * 21500 + 1 * 13500, SDS-PAGE); Escherichia coli [Anwar 1979]
- 21500 Da (1 * 21500 + 1 * 13500, SDS-PAGE); Escherichia coli [Anwar 1979]
- 35000 Da (gel filtration); Escherichia coli [Anwar 1979]
- 35000 Da (reducing SDS-PAGE); Streptococcus pneumoniae [Sylvester 2001]
- 35500 Da (gel filtration); Escherichia coli, Enterobacter cloacae [Anwar 1979, Taku 1973]
- 37800 Da (x * 37800); Escherichia coli [Shapiro 2012]
- 37850 Da (determined by cDNA sequence); Escherichia coli [Benson 1993]
- 38340 Da (electrospray mass spectrometry of recombinant protein); Escherichia coli [Dhalla 1995]
- 40000 Da (ESI mass spectrometry); Mycobacterium tuberculosis [Gautam 2010]

pH optimum:
- 8; Escherichia coli, Mycobacterium tuberculosis [Dhalla 1995, Gautam 2010]
- 8 (assay at); Staphylococcus aureus, Escherichia coli, Enterococcus faecalis, Streptococcus pneumoniae, Candida albicans [Nishida 2006, Gilbert 2006]
- 8.1-8.5; Enterobacter cloacae [Taku 1973]
- 8.1-8.5 (in Tris-HCl buffer maximal activity); Enterobacter cloacae [Taku 1970]

pH range:
- 7.1-9.9 (at pH 7.1 and pH 9.9 about 60% of maximal activity); Enterobacter cloacae [Taku 1970]
- 7.8-8.4; Escherichia coli [Anwar 1979]

Temperature optimum:
- 22 °C (assay at room temperature); Staphylococcus aureus [Nishida 2006]
- 30 °C; Mycobacterium tuberculosis [Gautam 2010]
- 40 °C (increase of activity up to 40°C); Enterobacter cloacae [Taku 1970]

Temperature range:
- 20-40 °C (at 20 and 40°C more than 85% of the activity is retained); Mycobacterium tuberculosis [Gautam 2010]
- 40-50 °C (40°C: activity maximum, 50°C: about 30% of activity maximum); Enterobacter cloacae [Taku 1970]
- 50 °C (at 50°C about 30% of maximal activity); Enterobacter cloacae [Taku 1970]

pH stability:
- 8-10 (any increase or decrease in pH from 8.0 results in significant drop in functional activity of the enzyme. Complete loss of activity occurs at pH 10.0); Mycobacterium tuberculosis [Gautam 2010]

Thermal stability:
- 4 °C (the purified recombinant His-tagged enzyme is unstable at 4°C); Staphylococcus aureus [Harris 2001]
- 40-60 °C (between 40°C and 60°C a fast decrease in enzyme activity is observed and above 60°C activity is completely lost); Mycobacterium tuberculosis [Gautam 2010]

Stability:
- dithiothreitol stabilizes; Enterobacter cloacae [Taku 1970]
- repeated freeze-thaw cycles inactivate the purified recombinant His-tagged enzyme; Staphylococcus aureus [Harris 2001]

Storage:
- -20°C; Escherichia coli [Anwar 1979]
- -20°C, 0.05 M Tris-HCl buffer, pH 8.0, 1 mM dithiothreitol, 30% glycerol, stable for over three months; Enterobacter cloacae [Taku 1973]
- -20°C, pH 8.0, presence of dithiothreitol, up to 2 months without loss of activity; Enterobacter cloacae [Taku 1970]
- -70°C, without loss in activity for several months; Staphylococcus epidermidis [Wickus 1973]

Oxidation stability:
- very sensitive to oxidation, rapid loss of activity in absence of added dithiothreitol; Enterobacter cloacae [Taku 1970]

Crystal structure:
- by sitting-drop vapour diffusion; Staphylococcus aureus [Harris 2001]
- purified recombinant enzyme MurB complexed with FAD and NADP+ in two crystal forms, hanging drop vapour diffusion method, for crystal type A: mixing of 0.001 ml of protein solution containing 25 mg/ml PaMurB, and 2 mM unbuffered NADPH, with 0.001 ml of reservoir solution containing 0.1 M Bis-Tris propane, pH 7.0, 0.2 M sodium potassium tartrate, and 15% w/v PEG 3350, and equilibration against 0.5 ml reservoir solution, crystals from these drops are cryoprotected with a solution containing additional 15% w/v PEG3350 and 2 mM NADPH before flash freezing, for crystal type B: the protein is mixed with a reservoir solution containing 40 mM potassium phosphate, 20% v/v glycerol, 16% w/v PEG 8000 and 2 mM Tris-buffered NADP+ sodium salt, the crystals are frozen directly without addition of a cryoprotectant, X-ray diffraction structure determination and analysis at 2.2 A and 2.1 A resolution, respectively, molecular replacement using the atomic coordinates of the complex of Escherichia coli MurB with UDP-N-acetylglucosamine enolpyruvate, PDB code 2MBR, stripped of all ligands and water molecules as search model, modeling; Pseudomonas aeruginosa [Chen 2013]
- purified recombinant His-tagged enzyme, 20 mg/ml protein in 20 mM HEPES, pH 7.5 5 mM 2-mercaptoethanol or DTT, 20°C, hanging drop vapour diffusion method, mixing with reservoir solution containing 0.1 M sodium cacodylate, pH 6.5, 15% PEG 8000, and 0.5 M (NH4)2SO4, 4 days, yellow plate-shaped crystals cryoprotected in 10% PEG 8000, 0.55 M (NH4)2SO4, 0.1 M sodium cacodylate, pH 6.5, 5 mM BME or DTT with 15% 2-methyl 2,4-pentanediol, X-ray diffraction structure determination and analysis at 2.3 A resolution, altered crystallization conditions were optimized using the purified selenomethionine-labeled MurB at 20 mg/ml, in complex with 10 mM enolpyruvyl-UDP-N-acetylglucosamine, in 1-2 weeks on grease-coated microbridges by mixing 5 ml Se-Met MurB and 5 ml reservoir solution containing 0.1 M sodium cacodylate, 9.75% PEG 8000, 0.55 M (NH4)2SO4, 20% DMSO, and 5 mM 2-mercaptoethanol and producing larger crystals, overview; Staphylococcus aureus [Harris 2001]
- purified recombinant MurB, hanging drop-vapor diffusion method, 0.001 ml of protein solution containing 20 mg/ml protein in 20 mM HEPES-NaOH, pH 7.5, is mixed with 0.001 ml of reservoir solution containing 100 mM MES-NaOH, pH 6.5, 18% w/v PEG 8000 and 200 mM CaCl2, equilibration against 1 ml of mother liquor, Se-Met substituted crystals are grown under the same conditions, while the substrate-complex crystals are grown in the presence of 25 mM substrate UDPGlcNAc, crystals appear within 8 h, X-ray difraction structure determination and analysis at 1.15-1.7 A resolution; Thermus caldophilus [Kim 2007]
- S229A mutant and wild-type MurB; Escherichia coli [Benson 1997b]
- sequence alignment with Escherichia coli structures, PDB entries 2Q85 and 2MBR, and modeling of structure as well as docking with N-acetylpyruvyl glucosamine; Mycobacterium tuberculosis [Babajan 2009]

Cloning:
- expressed in Escherichia coli and in host strain; Staphylococcus aureus [Matsuo 2003]
- expressed in Escherichia coli BL21(DE3) cells; Mycobacterium tuberculosis [Gautam 2010]
- expressed in Escherichia coli DH5alpha cells; Escherichia coli [Shapiro 2012]
- expression of MurB in Escherichia coli strain BL21(DE3); Thermus caldophilus [Kim 2007]
- gene murB or alr5066, construction of plasmid pPJAV308 and recombinant expression of the enzyme in Escherichia coli, functional complementation of a MurB enzyme-deficient Escherchia coli mutant; Anabaena sp. [Videau 2016]
- gene murB, expression of His-tagged enzyme in Escherichia coli K12S; Staphylococcus aureus [Harris 2001]
- gene murB, overexpression of wild-type and mutant enzymes in Escherichia coli strain BL21(DE3), functional complementation of murB-deficient, temperature-sensitive Staphylcoccus aureus mutant strain TS2901 by the wild-type enzyme, and enzyme mutants G67A, S70A, G69A, and R230A; Staphylococcus aureus [Nishida 2006]
- gene murB, recombinant expression of N-terminally His6-tagged enzyme, harboring a TEV protease cleavage site, in Escherichia coli strain BL21(DE3); Pseudomonas aeruginosa [Chen 2013]
- gene murB, Verrucomicrobium spinosum possesses a fusion open reading frame annotated by the locus tag (VspiD_010100018130). Recombinant expression in Escherichia coli strain Rosetta (DE3) pLysS. The ORF, which is predicted to encode the enzymes UDP-N-acetylenolpyruvoylglucosamine reductase (MurB) and UDP-N-acetylmuramate:L-alanine ligase (MurC) is cloned. In vivo analyses using functional complementation shows that the fusion gene is able to functionally complement Escherichia coli murB (mutant ST5 strain) and murC temperature sensitive mutants. The purified recombinant fusion enzyme (MurB/CVs) is endowed with UDP-N-acetylmuramate:L-alanine ligase activity. All attempts to demonstrate an in vitro UDP-N-acetylenolpyruvoylglucosamine reductase (MurB) activity are unsuccessful. Phylogenetic analysis reveals that this fusion enzyme can only be identified in specific lineages within the Verrucomicrobia phylum. The fusion gene is able to functionally complement two Escherichia coli strains that harbor mutations in the murB and murC genes; Verrucomicrobium spinosum [Naqvi 2016]
- overexpression in Escherichia coli XA90F'lacIQ1; Escherichia coli [Benson 1993]
- overexpression in strain BL21(DE3); Escherichia coli [Gilbert 2006]
- overexpression of protein in Escherichia coli strain BL21(DE3); Streptococcus pneumoniae [Sylvester 2001]
- overexpression of protein in Escherichia coli strain JM109; Escherichia coli [Dhalla 1995]

Purification:
- ammonium sulfate precipitation, Q-Sepharose column chromatography, and Superdex 200 gel filtration; Escherichia coli [Shapiro 2012]
- Ni-NTA agarose column chromatography; Mycobacterium tuberculosis [Gautam 2010]
- recombinant enzyme from strain BL21(DE3) by ammonium sulfate fractionation, hydrophobic interaction and ion exchange chromatography to homogeneity; Escherichia coli [Gilbert 2006]
- recombinant His-tagged enzyme from Escherichia coli K12S by nickel affinity chromatography; Staphylococcus aureus [Harris 2001]
- recombinant MurB from Escherichia coli strain BL21(DE3); Thermus caldophilus [Kim 2007]
- recombinant N-terminally His6-tagged enzyme from Escherichia coli strain BL21(DE3) by nickel affinity chromatography, tag cleavage by TEV protease, followed by a second step of affinity chromatography to remove uncleaved protein and the His6-tagged TEV protease, further purification by preparation scale gel filtration, and ultrafiltration; Pseudomonas aeruginosa [Chen 2013]
- recombinant wild-type and mutant enzymes from Escherichia coli strain BL21(DE3) to homogeneity, native wild-type enzyme from Staphylococcus aureus 10fold by ammonium sulfate precipitation and two steps of anion exchange chromatography; Staphylococcus aureus [Nishida 2006]

Application:
- medicine (computional design of 3-D structures of MurB enzymes and docking studies will provide highly useful information towards rational design of new tuberculosis drugs through experimental research design for further formulations as per pharmaceutical norms); Mycobacterium tuberculosis [Babajan 2009]

Names used:
- a type II enzyme lacking Tyr loop and split betaalphabetabeta fold; Thermus caldophilus [Kim 2007]
- alr5066; Anabaena sp. [Videau 2016]
- EC 1.1.1.158 (formerly); Mycobacterium tuberculosis, Escherichia coli [Gautam 2010, Shapiro 2012, Kumar 2011]
- MurB; Staphylococcus aureus, Escherichia coli, Enterococcus faecalis, Streptococcus pneumoniae, Candida albicans, Thermus caldophilus, Mycobacterium tuberculosis, Verrucomicrobium spinosum, Anabaena sp., Pseudomonas aeruginosa [Harris 2001, Nishida 2006, Gilbert 2006, Kim 2007, Babajan 2009, Gautam 2010, Shapiro 2012, Kumar 2011, Naqvi 2016, Videau 2016, Chen 2013]
- MurBAb; Verrucomicrobium spinosum [Naqvi 2016]
- PA2977; Pseudomonas aeruginosa [Chen 2013]
- PaMurB; Pseudomonas aeruginosa [Chen 2013]
- type I UNAGEP reductase; Pseudomonas aeruginosa [Chen 2013]
- UDP-N-acetylenolpyruvoylglucosamine reductase; Verrucomicrobium spinosum, Anabaena sp. [Naqvi 2016, Videau 2016]
- UDP-N-acetylenolpyruvyl glucosamine reductase; Staphylococcus aureus, Escherichia coli, Enterococcus faecalis, Streptococcus pneumoniae, Candida albicans [Gilbert 2006]
- UDP-N-acetylenolpyruvylglucosamine reductase; Staphylococcus aureus, Thermus caldophilus, Mycobacterium tuberculosis, Escherichia coli [Harris 2001, Nishida 2006, Kim 2007, Gautam 2010, Shapiro 2012]
- UNAGEP reductase; Pseudomonas aeruginosa [Chen 2013]
- VspiD_010100018130 (locus name); Verrucomicrobium spinosum [Naqvi 2016]

References:
[Anwar 1979] Anwar, R.A.; Vlaovic, M. Purification of UDP-N-acetylenolpyruvoylglucosamine reductase from Escherichia coli by affinity chromatography, its subunit structure and the absence of flavin as the prosthetic group (1979), Can. J. Biochem., 57, 188-196.
[Wickus 1973] Wickus, G.G.; Rubenstein, P.A.; Warth, A.D.; Strominger, J.L. Partial purification and some properties of the uridine diphospho-N-acetylglucosamine-enolpyruvate reductase from Staphylococcus epidermidis (1973), J. Bacteriol., 113, 291-294.
[Taku 1970] Taku, A.; Gunetileke, K.G.; Anwar, R.A. Biosynthesis of uridine diphospho-N-acetylmuramic acid. 3. Purification and properties of uridine diphospho-N-acetylenolpyruvyl-glucosamine reductase (1970), J. Biol. Chem., 245, 5012-5016.
[Taku 1973] Taku, A.; Anwar, R.A. Biosynthesis of uridine diphospho-N-acetylmuramic acid. IV. Activation of uridine diphospho-N-acetylenolpyruvylglucosamine reductase by monovalent cations (1973), J. Biol. Chem., 248, 4971-4976.
[Dhalla 1995] Dhalla, A.M.; Yanchunas, J.Jr.; Ho, H.T.; Falk, P.J.; Villafranca, J.J.; Robertson, J.G. Steady-state kinetic mechanism of Escherichia coli UDP-N-acetylenolpyruvylglucosamine reductase (1995), Biochemistry, 34, 5390-5402.
[Benson 1993] Benson, T.E.; Marquardt, J.L.; Marquardt, A.C.; Etzkorn, F.A.; Walsh, C.T. Overexpression, purification, and mechanistic study of UDP-N-acetylenolpyruvylglucosamine reductase (1993), Biochemistry, 32, 2024-2030.
[Sylvester 2001] Sylvester, D.R.; Alvarez, E.; Patel, A.; Ratnam, K.; Kallender, H.; Wallis, N.G. Identification and characterization of UDP-N-acetylenolpyruvylglucosamine reductase (MurB) from the gram-positive pathogen Streptococcus pneumoniae (2001), Biochem. J., 355, 431-435.
[Benson 1997b] Benson, T.E.; Walsh, C.T.; Hogle, J.M. X-ray crystal structure of the S299A mutant and wild-type MurB in the presence of the substrate enolpyruvyl-UDP-N-acetylglucosamine at 1.8-A resolution (1997), Biochemistry, 36, 806-811.
[Harris 2001] Harris, M.S.; Herberg, J.T.; Cialdella, J.I.; Martin, J.T., Jr.; Benson, T.E.; Choi, G.H.; Baldwin, E.T. Crystallisation and preliminary X-ray analysis of UDP-N-acetylenolpyruvylglucosamine reductase (MurB) from Staphylococcus aureus (2001), Acta Crystallogr. Sect. D, 57, 1032-1035.
[Matsuo 2003] Matsuo, M.; Kurokawa, K.; Nishida, S.; Li, Y.; Takimura, H.; Kaito, C.; Fukuhara, N.; Maki, H.; Miura, K.; Murakami, K.; Sekimizu, K. Isolation and mutation site determination of the temperature-sensitive murB mutants of Staphylococcus aureus (2003), FEMS Microbiol. Lett., 222, 107-113.
[Nishida 2006] Nishida, S.; Kurokawa, K.; Matsuo, M.; Sakamoto, K.; Ueno, K.; Kita, K.; Sekimizu, K. Identification and characterization of amino acid residues essential for the active site of UDP-N-acetylenolpyruvylglucosamine reductase (MurB) from Staphylococcus aureus (2006), J. Biol. Chem., 281, 1714-1724.
[Gilbert 2006] Gilbert, A.M.; Failli, A.; Shumsky, J.; Yang, Y.; Severin, A.; Singh, G.; Hu, W.; Keeney, D.; Petersen, P.J.; Katz, A.H. Pyrazolidine-3,5-diones and 5-hydroxy-1H-pyrazol-3(2H)-ones, inhibitors of UDP-N-acetylenolpyruvyl glucosamine reductase (2006), J. Med. Chem., 49, 6027-6036.
[Kim 2007] Kim, M.; Cho, M.K.; Song, H.; Kim, D.; Park, B.; Lee, J.H.; Kang, G.B.; Kim, S.H.; Im, Y.J.; Lee, D.; Eom, S.H. Crystal structure of UDP-N-acetylenolpyruvylglucosamine reductase (MurB) from Thermus caldophilus (2007), Proteins, 66, 751-754.
[Babajan 2009] Babajan, B.; Anuradha, C.; Chaitanya, M.; Gowsia, D.; Kumar, C. In silico structural characterization of Mycobacterium tuberculosis H37Rv UDP-N-acetylmuramate dehydrogenase (2009), Int. J. Integr. Biol., 6, 12-16.
[Gautam 2010] Gautam, A.; Shukla, H.; Khan, S.; Rishi, P.; Bhakuni, V.; Tewari, R. Structural and functional features of UDP-N-acetylenolpyruvylglucosamine reductase of Mycobacterium tuberculosis H37Rv (2010), Int. J. Integr. Biol., 10, 66-75.
[Shapiro 2012] Shapiro, A.B.; Livchak, S.; Gao, N.; Whiteaker, J.; Thresher, J.; Jahic, H.; Huang, J.; Gu, R.F. A homogeneous, high-throughput-compatible, fluorescence intensity-based assay for UDP-N-acetylenolpyruvylglucosamine reductase (MurB) with nanomolar product detection (2012), J. Biomol. Screen., 17, 327-338.
[Kumar 2011] Kumar, V.; Saravanan, P.; Arvind, A.; Mohan, C.G. Identification of hotspot regions of MurB oxidoreductase enzyme using homology modeling, molecular dynamics and molecular docking techniques (2011), J. Mol. Model., 17, 939-953.
[Naqvi 2016] Naqvi, K.F.; Patin, D.; Wheatley, M.S.; Savka, M.A.; Dobson, R.C.; Gan, H.M.; Barreteau, H.; Blanot, D.; Mengin-Lecreulx, D.; Hudson, A.O. Identification and partial characterization of a novel UDP-N-acetylenolpyruvoylglucosamine reductase/UDP-N-acetylmuramate L-alanine ligase fusion enzyme from Verrucomicrobium spinosum DSM 4136(T) (2016), Front. Microbiol., 7, 362 .
[Videau 2016] Videau, P.; Rivers, O.S.; Ushijima, B.; Oshiro, R.T.; Kim, M.J.; Philmus, B.; Cozy, L.M. Mutation of the murC and murB genes impairs heterocyst differentiation in Anabaena sp. strain PCC 7120 (2016), J. Bacteriol., 198, 1196-1206 .
[Chen 2013] Chen, M.W.; Lohkamp, B.; Schnell, R.; Lescar, J.; Schneider, G. Substrate channel flexibility in Pseudomonas aeruginosa MurB accommodates Two distinct substrates (2013), PLoS ONE, 8, e66936 .